# Signaling by Inhibin/Activin
Organism: Homo sapiens
Source: CellPhoneDB v5

Ligand -> receptor pairs (+ joins subunits):
INHBA+INHBB -> ACVR1+ACVR2A (ligand-receptor; PMID 22710174)
INHBA+INHBB -> ACVR1+ACVR2B (ligand-receptor; PMID 22710174)
INHBA+INHBB -> ACVR1B+ACVR2A (ligand-receptor; PMID 22710174, 22991378)
INHBA+INHBB -> ACVR1B+ACVR2B (ligand-receptor; PMID 22710174, 22991378)
INHBA+INHBB -> ACVR1C+ACVR2A (ligand-receptor; PMID 22710174, 22991378)
INHBA+INHBB -> ACVR1C+ACVR2B (ligand-receptor; PMID 22710174, 22991378)
INHBA+INHA -> ACVR1+ACVR2A (ligand-receptor; PMID 22710174, 22991378)
INHBA+INHA -> ACVR1+ACVR2B (ligand-receptor; PMID 22710174, 22991378)
INHBA+INHA -> ACVR1B+ACVR2A (ligand-receptor; PMID 22710174, 22991378)
INHBA+INHA -> ACVR1B+ACVR2B (ligand-receptor; PMID 22710174, 22991378)
INHBA+INHA -> ACVR1C+ACVR2A (ligand-receptor; PMID 22710174, 22991378)
INHBA+INHA -> ACVR1C+ACVR2B (ligand-receptor; PMID 22710174, 22991378)
INHBB+INHA -> ACVR1+ACVR2A (ligand-receptor; PMID 22710174, 22991378)
INHBB+INHA -> ACVR1+ACVR2B (ligand-receptor; PMID 22710174, 22991378)
INHBB+INHA -> ACVR1B+ACVR2A (ligand-receptor; PMID 22710174, 22991378)
INHBB+INHA -> ACVR1B+ACVR2B (ligand-receptor; PMID 22710174, 22991378)
INHBB+INHA -> ACVR1C+ACVR2A (ligand-receptor; PMID 22710174, 22991378)
INHBB+INHA -> ACVR1C+ACVR2B (ligand-receptor; PMID 22710174, 22991378)
INHA -> ACVR1+ACVR2A (ligand-receptor; PMID 22710174, 22991378)
INHA -> ACVR1+ACVR2B (ligand-receptor; PMID 22710174, 22991378)
INHA -> ACVR1B+ACVR2A (ligand-receptor; PMID 22710174, 22991378)
INHA -> ACVR1B+ACVR2B (ligand-receptor; PMID 22710174, 22991378)
INHA -> ACVR1C+ACVR2A (ligand-receptor; PMID 22710174, 22991378)
INHA -> ACVR1C+ACVR2B (ligand-receptor; PMID 22710174, 22991378)
INHBC -> ACVR2A (ligand-receptor; PMID 22710174)
INHBC -> ACVR2B (ligand-receptor; PMID 22710174)
INHBE -> ACVR2A (ligand-receptor; PMID 22710174)
INHBE -> ACVR2B (ligand-receptor; PMID 22710174)

Ligand-side genes: INHA (Inhibin alpha chain); INHBA (Inhibin beta A chain); INHBB (Inhibin beta B chain); INHBC (Inhibin beta C chain); INHBE (Inhibin beta E chain)
Receptor genes: ACVR1 (Activin receptor type-1); ACVR1B (Activin receptor type-1B); ACVR1C (Activin receptor type-1C); ACVR2A (Activin receptor type-2A); ACVR2B (Activin receptor type-2B)